Regulated entity: TINF2
Type: protein
Organism: Homo sapiens
Identifier: Q9BSI4
Protein name: TERF1-interacting nuclear factor 2

Curated causal relations that act on it:
SP1 (Transcription factor Sp1) increases the expression of TINF2 by transcriptional regulation.
  Evidence (PMID 21731707): Transfection of a plasmid carrying the Sp1 transcription factor into Sp-deficient SL2 cells strongly activated TIN2 promoter-driven luciferase reporter expression.

RPS6KA3 (Ribosomal protein S6 kinase alpha-3) acts, with unknown effect, on TINF2 by phosphorylation at Ser295 (FPFRNLGsPTQVISK), Ser330 (ASTGKSKsPCQTLGG).
  Evidence (PMID 23977114; Homo sapiens): Phosphorylation of serines 295 and 330 appeared to be mediated, at least in part, by the mitotic kinase rsk2. The consequence of tin2 phosphorylation during mitosis remains to be determined